LRIG1: innate immunity interactions
Curated in InnateDB. Organism: Homo sapiens.

- FOXA1 interacts with LRIG1 (physical association; LRIG1 dna). chromatin immunoprecipitation assay, epithelial cell, prostate cancer cell line, PMID 25127374